MNXR179925: Bc11

Reaction: C00188_biomass (MNXM496861) + a tRNAThr (MNXM90883) = L-Threonyl-tRNA(Thr) (MNXM741236)
Not balanced or not checked.
Compounds:
- C00188_biomass (MNXM496861; seedM:cpd29878)
- a tRNAThr (MNXM90883; metacycM:THR-tRNAs), C28H34N11O21P3*, charge -3, SMILES [*]OP(=O)([O-])OC[C@H]1O[C@@H](N2C=CC(N)=NC2=O)[C@H](O)[C@@H]1OP(=O)([O-])OC[C@H]1O[C@@H](N2C=CC(N)=NC2=O)[C@H](O)[C@@H]1OP(=O)([O-])OC[C@H]1O[C@@H](N2C=NC3=C(N)N=CN=C32)[C@H](O)[C@@H]1O
- L-Threonyl-tRNA(Thr) (MNXM741236; seedM:cpd12229)

The same reaction in each source database:
- ModelSEED rxn31610 (Bc11): L-Threonyl-tRNA(Thr) = tRNA(Thr) + C00188_biomass
